Sucrase-Isomaltase Deficiency (SMP0000557, PW000533)

Organism: Homo sapiens
Category: Metabolite Pathway / Disease

Summary:
Congenital sucrase-isomaltase deficiency is a rare inborn error of metabolism (IEM) and autosomal recessive disorder caused by mutatins in the SI gene which encodes for the enzyme sucrase-isomaltase. Sucrase-isomaltase catalyzes the breakdown of sucrose, maltose and larger carbohydrates. Sucrose and maltose are disaccharides, and are broken down into simple sugars during digestion. Sucrose is broken down into glucose and fructose, while maltose is broken down into two glucose molecules. This disorder is characterized by stomach cramps, bloating, excess gas production, and diarrhea after ingestion of sucrose and maltose. These digestive problems can lead to failure to thrive and malnutrition. There is no cure for Sucrase-Isomaltase Deficiency, however orally administrated Sacrosidase can help relieve symptoms. Similarly, restricting high sugar diets can also help. Most affected children are better able to tolerate sucrose and maltose as they get older. Frequency of Sucrase-Isomaltase Deficiency is about 1 in 5,000 with European descent.

Reactions:
1. Transport: D-Maltose [Extracellular Space] => D-Maltose [Cytosol]
2. D-Maltose => 2 α-D-Glucose; catalyst: Glycogen debranching enzyme (AGL); in Cytosol
3. Transport: α-D-Glucose [Extracellular Space] => α-D-Glucose [Cytosol]
4. 4 α-D-Glucose => Glycogen; catalyst: Maltase-glucoamylase, intestinal (MGAM); in Extracellular Space
5. Transport: Glycogen [Extracellular Space] => Glycogen [Cytosol]
6. Phosphate + Glycogen => Amylose + Glucose 1-phosphate; catalyst: Glycogen phosphorylase, liver form (PYGL); EC 2.4.1.1; in Cytosol
7. Glucose 1-phosphate + Glyceric acid 1,3-biphosphate => α-D-Glucose 1,6-bisphosphate + 3-Phosphoglyceric acid; catalyst: Glucose 1,6-bisphosphate synthase (PGM2L1); EC 2.7.1.106; in Cytosol
8. Amylose => Glycogen; catalyst: 1,4-alpha-glucan-branching enzyme (GBE1); EC 2.4.1.18; in Cytosol
9. Glycogen => Dextrin; catalyst: Alpha-amylase 1 (AMY1A); EC 3.2.1.1; in Extracellular Space
10. Dextrin => 3 α-D-Glucose; catalyst: Maltase-glucoamylase, intestinal (MGAM); in Extracellular Space
11. Adenosine triphosphate + α-D-Glucose => Glucose 6-phosphate + Adenosine diphosphate; catalyst: Glucokinase (GCK); EC 2.7.1.2; in Cytosol
12. 4 Amylose => Glycogen + 2 α-D-Glucose; catalyst: Glycogen debranching enzyme (AGL); in Cytosol
13. Glucose 1-phosphate + Uridine triphosphate => Pyrophosphate + Uridine diphosphate glucose; catalyst: UTP--glucose-1-phosphate uridylyltransferase (UGP2); EC 2.7.7.9; in Cytosol
14. Uridine diphosphate glucose => Glucose 1-phosphate; catalyst: Phosphoglucomutase-1 (PGM1); EC 5.4.2.2; in Cell Membrane
15. Glucose 1-phosphate <=> Glucose 6-phosphate; catalyst: Phosphoglucomutase-1 (PGM1); EC 5.4.2.2; in Cytosol
16. Uridine diphosphate glucose => Amylose + Uridine 5'-diphosphate; catalyst: Glycogen [starch] synthase, liver (GYS2); EC 2.4.1.11; in Cytosol
17. 2 NAD + Uridine diphosphate glucose + Water => 2 NADH + Uridine diphosphate glucuronic acid; catalyst: UDP-glucose 6-dehydrogenase (UGDH); EC 1.1.1.22; in Cytosol
18. Uridine diphosphate glucuronic acid => Isovalerylglucuronide + Uridine 5'-diphosphate; catalyst: UDP-glucuronosyltransferase 2B11 (UGT2B11); EC 2.4.1.17; in Endoplasmic Reticulum
19. Water + Isovalerylglucuronide => D-Glucuronic acid + Alcohol; catalyst: Beta-glucuronidase (GUSB); EC 3.2.1.31; in Lysosome
20. D-Maltose => 2 α-D-Glucose; catalyst: Maltase-glucoamylase, intestinal (MGAM); in Cytosol
21. Sucrose + Water => D-Fructose + α-D-Glucose; catalyst: Sucrase-isomaltase, intestinal (SI); in Cytosol
22. Transport: D-Fructose [Extracellular Space] => D-Fructose [Cytosol]
23. D-Fructose + Adenosine triphosphate => Adenosine diphosphate + β-D-Fructose 6-phosphate; catalyst: Hexokinase-2 (HK2); EC 2.7.1.1; in Cytosol
24. β-D-Fructose 6-phosphate <=> Glucose 6-phosphate; catalyst: Glucose-6-phosphate isomerase (GPI); EC 5.3.1.9; in Cytosol

Linked pathways:
Glycolysis (SMP0000040) via Glucose 6-phosphate; Gluconeogenesis (SMP0000128) via Glucose 6-phosphate

Proteins:
Glucose 1,6-bisphosphate synthase (PGM2L1, Q6PCE3); Sucrase-isomaltase, intestinal (SI, P14410); UDP-glucuronosyltransferase 2B11 (UGT2B11, O75310); Glycogen debranching enzyme (AGL, P35573); Glycogen phosphorylase, liver form (PYGL, P06737); Beta-glucuronidase (GUSB, P08236); Hexokinase-2 (HK2, P52789); Glucokinase (GCK, P35557); Glucose-6-phosphate isomerase (GPI, P06744); Alpha-amylase 1 (AMY1A, P04745); UDP-glucose 6-dehydrogenase (UGDH, O60701); 1,4-alpha-glucan-branching enzyme (GBE1, Q04446); UTP--glucose-1-phosphate uridylyltransferase (UGP2, Q16851); Maltase-glucoamylase, intestinal (MGAM, O43451); Glycogen [starch] synthase, liver (GYS2, P54840); Phosphoglucomutase-1 (PGM1, P36871)

Metabolites:
3-Phosphoglyceric acid; Adenosine diphosphate; Adenosine triphosphate; Alcohol; Amylose; D-Fructose; D-Glucuronic acid; D-Maltose; Dextrin; Glucose 1-phosphate; Glucose 6-phosphate; Glyceric acid 1,3-biphosphate; Glycogen; Isovalerylglucuronide; NAD; NADH; Phosphate; Pyrophosphate; Sucrose; Uridine 5'-diphosphate; Uridine diphosphate glucose; Uridine diphosphate glucuronic acid; Uridine triphosphate; Water; α-D-Glucose; α-D-Glucose 1,6-bisphosphate; β-D-Fructose 6-phosphate

References:
PMID 8576798, PMID 22248338, PMID 23185017, PMID 8250948, PMID 8786021, PMID 2387591, PMID 10727272, PMID 14702039, PMID 1354840, PMID 1871135, PMID 1511800, PMID 16329100, PMID 1353958